Pathway figure: The proposed role of VEGFA in endometrial epithelial cell proliferation and stromal remodeling
Paper: Estrogen Rapidly Activates the PI3K/AKT Pathway and Hypoxia-Inducible Factor 1 and Induces Vascular Endothelial Growth Factor A Expression in Luminal Epithelial Cells of the Rat Uterus. Armina A. Kazi, et al. Biol Reprod. 2009 Aug;81(2):378-387. PMC2849827, FIG. 9
Text mining of the figure suggests these Homo sapiens genes: VEGFB, PGF, VEGFD, VEGFC, VEGFA, IGF1

Caption: The proposed role of VEGFA in endometrial epithelial cell proliferation and stromal remodeling. As E2 levels rise during proestrus (or in response to exogenous E2 in immature or ovariectomized animals), Vegfa is expressed by LE cells (Phase 1). VEGFA induces a large increase in the permeability of stromal microvessels, flooding the stroma with plasma, the edema that is the sine qua non of the early effects of E2 on the uterus (Phase 2). The plasma is rich in growth factors such as IGF1 and carries additional E2 bound to serum proteins. Growth factors and E2 act in concert to induce maximal LE cell proliferation (Phase 3). The plasma also contains plasminogen that triggers the collagenolytic cascade and the degradation of the stromal extracellular matrix (ECM), as well as fibrinogen, which is converted to fibrin, creating a temporary matrix that promotes cell proliferation, cell migration, and angiogenesis []. The E2 also primes stromal fibroblasts for later proliferation in response to progesterone.
